Biosynthesis of pyridoxal phosphate

Organism: Bacillus subtilis 168
Source: SubtiWiki functional category

Parent categories: Metabolism > Additional metabolic pathways > Biosynthesis of cofactors

Genes and their functions:
- pdxK (BSU_38020): biosynthesis of pyridoxal phosphate
   product: pyridoxine, pyridoxal, and pyridoxamine kinase
   EC: 2.7.4.7
   reaction: ATP + pyridoxal => ADP + H+ + pyridoxal 5'-phosphate (according to UniProt)
- pdxS (BSU_00110): pyridoxal-5-phosphate biosynthesis
   product: pyridoxal-5-phosphate synthase (synthase domain)
   EC: 4.3.3.6
   reaction: Catalyzes the formation of pyridoxal 5'-phosphate from ribose 5-phosphate (RBP), glyceraldehyde 3-phosphate (G3P) and ammonia. The ammonia is provided by the pdxT subunit. (according to UniProt); aldehydo-D-ribose 5-phosphate + D-glyceraldehyde 3-phosphate + L-glutamine => H+ + 3 H2O + L-glutamate + phosphate + pyridoxal 5'-phosphate (according to UniProt)
   modification: phosphorylated on Arg-8 [PMID 22517742]; phosphorylated on STY [PMID 16493705], [PMID 17726680]
- pdxT (BSU_00120): pyridoxal-5-phosphate biosynthesis
   product: pyridoxal-5-phosphate synthase (glutaminase domain)
   EC: 4.3.3.6
   reaction: Catalyzes the hydrolysis of glutamine to glutamate and ammonia as part of the biosynthesis of pyridoxal 5'-phosphate. The resulting ammonia molecule is channeled to the active site of pdxS. (according to UniProt); aldehydo-D-ribose 5-phosphate + D-glyceraldehyde 3-phosphate + L-glutamine => H+ + 3 H2O + L-glutamate + phosphate + pyridoxal 5'-phosphate (according to UniProt)
   localization: cytosol (according to UniProt)
